MNXR185832: apidicin synthetase

Reaction: an apicidin-[acp] (MNXM148025) = (3S,6S,9S,12R)-3-butan-2-yl-6-[(1-methoxy-3-indolyl)methyl]-9-(6-oxooctyl)-1,4,7,10-tetrazabicyclo[10.4.0]hexadecane-2,5,8,11-tetrone (MNXM148944) + ACP (MNXM740696)
Not balanced or not checked.

The same reaction in each source database:
- ModelSEED rxn44620 (apidicin synthetase): CPD-17982 = ACP + apicidin
